Pathway figure: Molecular Targeting of the Most Functionally Complex Gene in Precision Oncology: p53
Paper: Molecular Targeting of the Most Functionally Complex Gene in Precision Oncology: p53. Douglas W. Brown, et al. Cancers (Basel). 2022 Nov;14(21):5176. PMC9654076, F2

Caption: Therapeutic strategies for targeting p53. (A) Viral expression vectors (adenovirus and/or lentivirus) that encode the WT p53 protein, hijack host (cancer) cell machinery and force them to produce functional p53 protein. This leads to activation of canonical p53 signaling, resulting in growth arrest and apoptosis induction. (B) MDM2 and MDMX inhibitors function to block the negative regulation of p53 by these proteins, resulting in p53 release and activation of tumor suppressive pathways such as growth arrest and apoptosis. In addition to small molecule inhibitors of the p53 binding site on MDM2 and MDMX, antisense oligonucleotides can be directed against Mdmx mRNA by targeting the boundary of exon 6 resulting in downregulation of MDMX. (C) Mutations of p53 protein may cause conformational changes in the DNA binding domain. Compounds that stabilize the mutant protein so that the WT conformation of the DNA binding domain can be restored are able to facilitate the expression of WT p53 target genes resulting in growth arrest and apoptosis. These include PRIMA-1/APR-246, which following conversion into methylene quinuclidinone (MQ) can covalently attach to cysteine residues, which stabilizes the binding of mup53 to the WT proteins DNA response elements. Additionally, mutations can create novel binding domains on the mup53 protein. The Y220C mutation generates a binding pocket on mup53 that when bound by the small molecule PK7088 stabilizes the mutant protein in its WT conformation enabling binding to DNA response elements. These compounds enable restoration of WT p53 transcriptional functions resulting in cell cycle arrest and apoptosis. (D) Heat shock protein 90 (Hsp90) functions to stabilize mup53, preventing its degradation. Addition of the Hsp90 inhibitor, ganetespib, blocks this interaction and facilitates degradation of mup53. This can also be achieved by inhibiting histone deacetylase activity with suberoylanilide hydroxamic acid (SAHA), which causes Hsp90 to remain acetylated, which blocks its chaperone activity. Legend: Arrows represent activation pathways, hammers represent inhibition, and faded hammers represent inhibitory pathways that are being repressed by the signal pathway.
